Obesity, Diet and Risk of Non-Hodgkin Lymphoma
Obesity, Diet and Risk of Non-Hodgkin Lymphoma. Christine F. Skibola. Cancer Epidemiol Biomarkers Prev. ;16(3):392. PMC2819159, F2

Abnormal one-carbon metabolism, either through folate deficiency or through polymorphisms in folate metabolizing genes, may promote lymphomagenesis through mechanisms involving aberrant DNA synthesis, repair and methylation (hypomethylation of proto-oncogenes or hypermethylation of tumor suppressor genes). A 677C>T (222Ala>Val) polymorphism in the MTHFR gene, associated with reduced MTHFR enzyme activity, may cause DNA hypomethylation while increasing the flux of one-carbon units available for purine and DNA synthesis and repair. Reduced TYMS enzyme activity may increase uracil incorporated in DNA and result in chromosome damage and fragile site induction. A 28-bp double repeat in the promoter region and a 6-bp deletion in the 3′UTR of the TYMS gene alter TYMS gene expression and mRNA stability, that can influence the rate of DNA double strand breaks and chromosomal translocations. S-adenosylmethionine (SAM); S-adenosylhomocysteine (SAH); tetrahydrofolate (THF); serine hydroxymethyltransferase (SHMT); 5,10-methylenetetrahydrofolate (5,10-methyleneTHF); 5,10-methylenetetrahydrofolate reductase (MTHFR); 5-methyltetrahydrofolate (5-methylTHF); methionine synthase (MTR); thymidylate synthase (TYMS); deoxythymidine monophosphate (dTMP); and deoxyuridine monophosphate (dUMP).

Candidate Homo sapiens genes, from OCR of the figure and alias matching: MTR, MTHFR, DHFR, TYMS
